thiazole biosynthesis III

Organism: Saccharomyces cerevisiae S288C
Source: YeastCyc 27.5

Identifier: PWY-6909
Pathway class: Thiazole Biosynthesis
Linked pathways: 4-methyl-5-(2-phosphooxyethyl)thiazole -> thiamine diphosphate biosynthesis IV (eukaryotes)
Evidence: experimental
References: PMID 8790291, 18652458, 22031445

Summary:
General Background

Thiamine diphosphate, also known as vitamin B1, is known to play a fundamental role in energy metabolism. It is an essential cofactor for a variety of enzymes such as transketolase, pyruvate dehydrogenase, pyruvate decarboxylase, and α-ketoglutarate dehydrogenase [PMID 15326535]. Its discovery followed from the original early research on the anti-beriberi factor found in rice bran. Beriberi, a neurological disease, was particularly prevalent in Asia, where the refining of rice resulted in the removal of the thiamine-containing husk. Thiamine is synthesized de novo by microorganisms, plants and some lower eukaryotes (e.g. Plasmodium), but not by higher eukaryotes, which must obtain it through their diet.

About This Pathway

Thiamine phosphate is formed by the coupling of two moieties, the pyrimidine 4-amino-2-methyl-5-(diphosphomethyl)pyrimidine and the thiazole 4-methyl-5-(2-phosphooxyethyl)thiazole, which are produced by two different pathways. This pathway describes the formation of the thiazole moiety in eukaryotes.

Genetic studies in Saccharomyces cerevisiae have demonstrated that THI4 is the only gene required for thiamine thiazole formation [PMID 7941734]. The donor of the sulfur that is incorporated was elusive for a long time. It has been shown that THI4 promotes a very unusual chemical reaction in which it acts as a co-substrate and supplies the sulfur through an iron-dependent transfer from an internal cysteine amino acid residue (Cys-205). The reaction converts Cys-205 to 2-aminoprop-2-enoate and renders THI4 inactive. Hence, THI4 represents a single-turnover (suicide) enzyme [PMID 22031445]. Another single-turnover enzyme, i.e. 4-amino-2-methyl-5-phosphomethylpyrimidine synthase (THI5), is involved in the pyrimidine moiety formation in Saccharomyces cerevisiae (see 4-amino-2-methyl-5-diphosphomethylpyrimidine biosynthesis II).

When expressed in Escherichia coli, the enzyme copurified with its product (adenylated thiazole) and two additional adenylated intermediates that shed light on its complex mechanism [PMID 18652458]. Similarly, in the plant Arabidopsis thaliana the multifunctional protein AT5G54770 is sufficient for thiazole production. While it has been shown that NAD and glycine are substrates for the enzyme, the exact source of sulfur is still not known.

Steps:
1. glycine + a [protein]-L-cysteine + NAD+ => ADP-5-ethyl-4-methylthiazole-2-carboxylate + nicotinamide + a [protein]-2-aminoprop-2-enoate + 3 H2O + 2 H+ (EC 2.4.2.60; RXNQT-4300)
   enzyme: adenylated thiazole synthase, encoded by THI4 (YGR144W); evidence: experimental, PMID 22031445, 16964967, 9367751
2. ADP-5-ethyl-4-methylthiazole-2-carboxylate + H2O => AMP + 4-methyl-5-(2-phosphooxyethyl)thiazole + CO2 + H+ (RXNQT-4301)
   enzyme: 4-methyl-5-(2-phosphonooxyethyl)thiazole synthase, encoded by THI4 (YGR144W); evidence: experimental, PMID 22031445

Genes (1): THI4
